# demethylluteothin O-methyltransferase
EC 2.1.1.353
Class: Transferases > Transferring one-carbon groups > Methyltransferases
Systematic name: S-adenosyl-L-methionine:demethylluteothin O-methyltransferase
Also called: aurI (gene name)

Reaction:
  S-adenosyl-L-methionine + demethylluteothin = S-adenosyl-L-homocysteine + luteothin

Reactions in KEGG:
  S-Adenosyl-L-methionine + Demethylluteothin <=> S-Adenosyl-L-homocysteine + Luteothin (R12336)

Substrates:
  S-adenosyl-L-methionine; demethylluteothin

Products:
  S-adenosyl-L-homocysteine; luteothin

Comment:
  The enzyme, characterized from the bacterium Streptomyces thioluteus, participates in the biosynthesis of the antibiotic aureothin. An orthologous enzyme in the bacteria Streptomyces orinoci and Streptomyces spectabilis catalyses a similar reaction in the biosynthesis of spectinabilin.

Orthologs:
  demethylluteothin O-methyltransferase (aurI, K23394)

History:
  EC 2.1.1.353 created 2019

References:
  He J et al. Formation of the aureothin tetrahydrofuran ring by a bifunctional cytochrome p450 monooxygenase. J Am Chem Soc 126:16742-3 (2004) PMID:15612710
  Muller M et al. Dissection of the late steps in aureothin biosynthesis. Chembiochem 7:37-9 (2006) PMID:16292785
